Kinase: Map3k11 (mitogen-activated protein kinase kinase kinase 11)
Species: Mus musculus
Database: PhosphoSitePlus kinase-substrate dataset
Notation: residue and position, then seven residues on each side, with modifiable residues in lower case

Substrates (2):
- Kif2a (kinesin family member 2A): T245 TRYLENQtFRFDYAF in Kinesin (in vitro, human kinase)
- Map2k4 (mitogen-activated protein kinase kinase 4): T259 LVDsIAKtRDAGCRP in Pkinase (in vitro, human kinase); S255 ISGQLVDsIAKtRDA in Pkinase (in vitro, human kinase)
